EC 2.4.2.4: thymidine phosphorylase (BRENDA) (part 7 of 13)
Reaction: thymidine + phosphate = thymine + 2-deoxy-alpha-D-ribose 1-phosphate
Source tissue in Homo sapiens: oropharyngeal squamous cell carcinoma cell [Ijuin 2007, Ranieri 2007]; breast adenocarcinoma cell [Puglisi 2008]; breast cancer cell [Andreetta 2008, Puglisi 2007, Layman 2007, Honda 2008, Bronckaers 2009b]; gastric cancer cell [Koizumi 2008, Sakurai 2008, Jang 2007, Han 2007]; colorectal adenocarcinoma cell [Ogata 2007]; A-431 cell [Liekens 2007, Bronckaers 2009b]; gastrointestinal tract (high expression) [Liekens 2007]; KK-47 cell [Liekens 2007, Bronckaers 2009b]; MKN-74 cell [Liekens 2007, Bronckaers 2009b]; prostate cancer cell [Liekens 2007]; RT-112 cell [Liekens 2007, Bronckaers 2009b]; lymphoma cell (SD) [Pomeisl 2008a, Pomeisl 2008b, Pomeisl 2007]; blood [Bartsch 2007]; blood plasma [Graham-Cole 2007, Li 2021]; colon [Graham-Cole 2007]; lung [Graham-Cole 2007, Bronckaers 2009b]; DLD-1 cell [Guarcello 2008]; MDA-MB-231 cell [Guarcello 2008, Loo 2009, Bera 2013, Bajaj 2021]; RCC 786-O cell [Guarcello 2008, Saif 2007a]; SK-BR-3 cell [Guarcello 2008]; NPC-TW02 cell [Chen 2008]; basal cell carcinoma cell (thymidine phosphorylase mRNA levels are low and statistically not different in whole basal cell carcinoma cells and normal skin and are strongly downregulated in laser capture microdissected-basal cell carcinoma cells as compared with laser capture microdissected-normal epidermis) [Stoebner 2008]; epidermis [Stoebner 2008]; pancreatic ductal adenocarcinoma cell [Jinfeng 2007]; rectal cancer cell (T3) [Hayashi 2008]; serum [Haraguchi 2008]; uterine cervix (shows significantly greater activity in cancer tissues than in normal tissues) [Kobayashi 2007]; cancer-infiltrating inflammatory cell [Jang 2007]; CIIC cell [Jang 2007]; rectal adenocarcinoma cell [Kocakova 2007]; endometrial cancer cell [Mazurek 2008]; A-549 cell [Grierson 2007]; not detected in most of non-tumoral glandular epithelial cells [Han 2007]; synoviocyte (fibroblast-like synoviocyte) [Tanikawa 2007]; gastric adenocarcinoma cell (T3 and T4) [Hua 2007]; bladder (higher PyNpase levels in normal tissue adjacent to tumor, AN, than in normal tissue, N) [Fujimoto 2007]; bladder transitional cell carcinoma cell (higher PyNpase levels in tumor tissue than in normal tissue or tissue adjacent to the tumor, PyNpase levels independent of age, gender, history of recurrence, multiplicity, tumor size, tumor shape, pathological stage (Ta, T1-4), PyNpase levels differ between histological stages being highest in G3, and between papillary versus non-papillary growth pattern, higher PyPnase levels in high-risk group (G3 or Tis or T2) than in low-risk group (primary, single, G1 and Ta)) [Fujimoto 2007]
Source tissue in Homo sapiens: breast carcinoma cell [Loo 2009]; BT-483 cell [Loo 2009]; enzyme expression analysis in cancer patients, overview [Loo 2009]; carcinoma cell (the enzyme is upregulated in many solid tumors) [Bronckaers 2009a]; endothelial cell [Pula 2009, Bronckaers 2009b, Bera 2016]; mononuclear cell (from peripheral blood) [Pula 2009]; enzyme expression analysis in cell and tissues, overview [Pula 2009]; endometrial carcinoma cell [Miszczak-Zaborska 2008]; non-small cell lung cancer cell (similar distribution of thymidine phosphorylase and thymidine kinase, EC 2.7.1.21, immunohistochemical analysis, overview) [Brockenbrough 2009]; leukocyte (peripheral blood) [Bakker 2010]; stomach [Bakker 2010]; bladder [Bronckaers 2009b]; blood platelet (very high expression level) [Bronckaers 2009b]; brain [Bronckaers 2009b]; carcinoma cell (diverse cancer types, overview) [Bronckaers 2009b]; cervical carcinoma cell [Bronckaers 2009b]; colorectal carcinoma cell [Bronckaers 2009b]; endometrium (thymidine phosphorylase shows a characteristic pattern of distribution dependent on the phase of the menstrual cycle: enzyme expression moves from stroma to epithelium as the cycle progresses34 and is inversely correlated with estradiol concentrations) [Bronckaers 2009b]; epithelium [Bronckaers 2009b]; esophagus [Bronckaers 2009b]; fibroblast [Bronckaers 2009b]; glial cell [Bronckaers 2009b]; KB cell (epidermoid) [Bronckaers 2009b]; lymph [Bronckaers 2009b]; lymphocyte [Bronckaers 2009b]; macrophage (very high expression level) [Bronckaers 2009b]; the enzyme is upregulated in a wide variety of solid tumors including breast and colorectal cancers, association of the enzyme with tumor grade is evident in bladder, cervical, and renal cell cancer, but not in the other investigated cancers, in most cases, the enzyme appeared to be associated with poor prognosis, overview [Bronckaers 2009b]; neurofibroma cell [Bronckaers 2009b]; PC-3 cell [Bronckaers 2009b]; placenta (high expression level, two alternative enzyme forms, a 27 kDa splice variant and another form containing five additional amino acids on the N-terminus, the second form is processed at Thr6 instead of Ala11) [Bronckaers 2009b]; rectum [Bronckaers 2009b]; reticulocyte [Bronckaers 2009b]; salivary gland [Bronckaers 2009b]; stromal cell [Bronckaers 2009b]; synoviocyte (rheumatoid athritis-associated) [Bronckaers 2009b]; umbilical vein endothelial cell [Bronckaers 2009b, Li 2020]; nasopharyngeal carcinoma cell (the cytoplasmic level of heterogeneous nuclear ribonucleoprotein K is significantly correlated with the elevated expression of thymidine phosphorylase, and high levels of both proteins are predictive of a poor prognosis in nasopharyngeal carcinoma) [Chen 2009]
Source tissue in Homo sapiens: NPC-TW01 cell (the enzyme is strongly induced in the serum-deprived nasopharyngeal carcinoma cells, the serum deprivation-triggered upregulation of the enzyme is due to mRNA stabilization, not protein stabilization or transcriptional activation requiring the mRNA CU-rich element sequence and heterogeneous nuclear ribonucleoprotein K, overview) [Chen 2009]; NPC-TW02 cell (the enzyme is strongly induced in the serum-deprived nasopharyngeal carcinoma cells, the serum deprivation-triggered upregulation of the enzyme is due to mRNA stabilization, not protein stabilization or transcriptional activation requiring the mRNA CU-rich element sequence and heterogeneous nuclear ribonucleoprotein K, overview) [Chen 2009]; NPC-TW04 cell (the enzyme is strongly induced in the serum-deprived nasopharyngeal carcinoma cells, the serum deprivation-triggered upregulation of the enzyme is due to mRNA stabilization, not protein stabilization or transcriptional activation requiring the mRNA CU-rich element sequence and heterogeneous nuclear ribonucleoprotein K, overview) [Chen 2009]; commercial preparation [Marak 2011]; KKU-M139 cell (cholangiocarcinoma-derived cell line, which has a naturally high level of endogenous thymidine phosphorylase) [Thanasai 2010]; H-1975 cell [Ko 2014]; H-520 cell [Ko 2014]; non-small cell lung cancer cell [Ko 2014]; carcinoma cell (the enzyme is highly upregulated in a variety of solid tumours) [Bera 2016]; thymidine phosphorylase (TP) expression is extremely low in healthy human tissues [Bera 2016]; umbilical vein endothelial cell (HUVEC) [Zhao 2018]; glioblastoma cell [de Moura Sperotto 2019]; U-87MG cell [de Moura Sperotto 2019]; liver (the liver is the major site of pyrimidine metabolism and contains high levels of thymidine phosphorylase (TP)) [Oh 2018]; molecular weight and homodimer structure of human hepatic enzyme is similar to those of the enzymes from human amniochorion, blood platelet, placenta, psoriatic lesions, and the recombinant enzyme from a colorectal tumor. Detection by human placenta TP antisera binding to various preparations of hepatic TP [Oh 2018]; cholangiocarcinoma RBE cell [Li 2020]
Post-translational modification in Homo sapiens: the mechanism behind the secretion of thymidine phosphorylase is possibly a posttranslational process whereby serine residues of the enzyme are covalently linked to phosphate groups of nucleotides, leading to the formation of a nucleotidylated protein that can be secreted [Bronckaers 2009b]; proteolytic modification (two alternative enzyme forms, a 27 kDa splice variant and another form containing five additional amino acids on the N-terminus, the second form is processed at Thr6 instead of Ala11) [Bronckaers 2009b]
Variants in Homo sapiens: K115E (no enzyme activity after transfection in COS-7 cells) [Miyadera 1995b]; L148R (no enzyme activity after transfection in COS-7 cells) [Miyadera 1995b]; R202S (no enzyme activity after transfection in COS-7 cells) [Miyadera 1995b]; L148R (mutant devoid of enzymatic activity) [Liekens 2007]; H116F (site-directed mutagenesis, inactive mutant) [Mitsiki 2009]; H116K (site-directed mutagenesis, inactive mutant) [Mitsiki 2009]; I214A (site-directed mutagenesis, the mutant shows reduced activity compared to the wild-type enzyme) [Mitsiki 2009]; K115A (site-directed mutagenesis, the mutant shows reduced activity compared to the wild-type enzyme) [Mitsiki 2009]; K115E (site-directed mutagenesis, inactive mutant) [Mitsiki 2009]; R202E (site-directed mutagenesis, inactive mutant) [Mitsiki 2009]; R202S (site-directed mutagenesis, inactive mutant) [Mitsiki 2009]; S217G (site-directed mutagenesis, inactive mutant) [Mitsiki 2009]; Y199A (site-directed mutagenesis, inactive mutant) [Mitsiki 2009]; Y199F (site-directed mutagenesis, the mutant shows reduced activity compared to the wild-type enzyme) [Mitsiki 2009]; Y199L (site-directed mutagenesis, the mutant shows reduced activity compared to the wild-type enzyme) [Mitsiki 2009]; D203A (site-directed mutagenesis, the mutant enzyme shows 50fold reduced catalytic efficiency compared to the wild-type enzyme, the mutant also shows pronounced resistance to the inhibitory effect of 5'-O-tritylinosine, and it keeps full sensitivity to the competitive inhibitors 6-aminothymine and 6-amino-5-bromouracil) [Bronckaers 2009a]; gene silencing results in a significant increase in basal and oxidative stress-induced apoptosis, the effect is abrogated by supplementation with 2-deoxy-D-ribose-1-phosphate [Pula 2009]; D203A (site-directed mutagenesis, the mutant shows 60% reduced phosphorolytic activity compared to the wild-type enzyme. The mutant is inhibited by 6-aminothymine 6-amino-5-bromouracil, like the wild-type enzyme, but not by 5'-O-tritylinosine, in contrast to the wild-type enzyme) [Bronckaers 2009b]; K115E (inactive mutant) [Bronckaers 2009b]; downregulation of the enzyme by siRNA. Double knockout mutant cells, TP-/-UP-/-, lacking thymidine phosphorylase and uridine phosphorylase activities, show 100fold higher thymidine levels than the wild-type [Bronckaers 2009b]; K115E (loss of enzymic activity. Expression of mutant in rat vascular smooth muscle cell does not have significant effect on cell proliferation) [Yue 2012]
Variants in Homo sapiens: L148R (loss of enzymic activity. Expression of mutant in rat vascular smooth muscle cell does not have significant effect on cell proliferation) [Yue 2012]; R202S (loss of enzymic activity. Expression of mutant in rat vascular smooth muscle cell does not have significant effect on cell proliferation) [Yue 2012]; transfection of TP into KB cells renders them highly resistant to apoptosis caused by hypoxia [Bera 2016]
Subunits in Homo sapiens: dimer (2 * 60000, SDS-PAGE) [Desgranges 1981]; dimer (2 * 58000, SDS-PAGE, enzyme is capable of being converted to a less active form larger in MW and possibly trimeric or tetrameric in structure) [Kubilus 1978]; dimer (2 * 45000) [Focher 2001]; homodimer (2 * 45000) [Andreetta 2008]; dimer (x-ray crystallography) [Liekens 2007]; homodimer (2 * 110000) [Bronckaers 2009b]; homodimer (2 * 50000, SDS-PAGE) [Deves 2014]; homodimer (2 * 48855, mass spectrometry) [Deves 2014]; homodimer (2 * 49024, calculated from amino acid sequence) [Deves 2014]; homodimer (2 * 110000, SDS-PAGE) [Bera 2016]; homodimer (2 * 52000, SDS-PAGE, 2 * 49885, sedimentation equilibrium analysis, 2 * 49785-49882, mass spectrometry (2 methods)) [Oh 2018]; modeling of monomer-dimer-tetramer transition, for the transition model of the subunits aggregation, the non-linear regression fitting yielded the equilibrium association constants (Ka) in absorbance units. Amino acid sequence determination, overview [Oh 2018]; x * 50000, SDS-PAGE [Li 2020]
Molecular weight in Homo sapiens: 60000 Da (2 * 60000, SDS-PAGE) [Desgranges 1981]; 110000 Da (gel filtration) [Desgranges 1981]; 58000 Da (2 * 58000, SDS-PAGE, enzyme is capable of being converted to a less active form larger in MW and possibly trimeric or tetrameric in structure) [Kubilus 1978]; 120000 Da (gel filtration) [Kubilus 1978]; 55000 Da [Miyadera 1995a]; 55000 Da (SDS-PAGE) [Miyadera 1995b, Sumizawa 1993]; 52000 Da (recombinant enzyme lacking 10 amino acid residues, SDS-PAGE) [Sumizawa 1993]; 45000 Da (2 * 45000) [Focher 2001, Andreetta 2008]; 90000 Da [Focher 2001]; 45000 Da (SDS-PAGE) [Yang 2002]; 110000 Da (2 * 110000) [Bronckaers 2009b]; 48855 Da (2 * 48855, mass spectrometry) [Deves 2014]; 49024 Da (2 * 49024, calculated from amino acid sequence) [Deves 2014]; 50000 Da (2 * 50000, SDS-PAGE) [Deves 2014]; 121000 Da (gel filtration) [Deves 2014]; 100000 Da (gel filtration) [Oh 2018]
pH optimum in Homo sapiens: 6 (around) [Zimmerman 1964a]; 7.4 (assay at) [Zimmerman 1964a, Bakker 2010, Bajaj 2018, Zaman 2019b]; 5.7 [Desgranges 1981]; 7.5 [Desgranges 1981]; 10 (assay at, pH 10 is used because 2-deoxy-D-ribose 1-phosphate is heat labile at pH 7.4) [de Bruin 2003]; 5.3 [Finnis 1993]; 7.8 (assay at) [Klein 2001]; 5.5 (thymine production, assay at) [Mitsiki 2009]; 7.6 (assay at) [Bronckaers 2009a]; 6 (assay at) [Birck 2009]; 8.4 (assay at) [Zhao 2018]; 5-8.5 (thymidine phosphorolysis) [Oh 2019]; 7.5 (thymidine synthesis) [Oh 2019]; 8 (assay at) [Oh 2018]
pH range in Homo sapiens: 5-9 (activity range of synthesis of thymidine, profile overview) [Oh 2019]; 5-11 (activity range of phosphorolysis of thymidine, profile overview) [Oh 2019]
Temperature optimum in Homo sapiens: 37 °C (assay at) [Desgranges 1981, Mitsiki 2009, Bakker 2010, Oh 2019, Oh 2018]; 25 °C (assay at) [Bajaj 2018, Zaman 2019b]; 30-37 °C (assay at) [Zhao 2018]
pI in Homo sapiens: 4.3 (isoelectric focusing) [Oh 2018]
Thermal stability in Homo sapiens: 65 °C (30 min, complete inactivation) [Desgranges 1981]
Stability in Homo sapiens: stable to repeated freezing and thawing [Zimmerman 1964b]
Storage in Homo sapiens: -20°C, phosphate buffer containing 2% mannitol, stable for over 1 year, human enzyme [Zimmerman 1964b]; 4°C, storage results in a decrease of the 120 kDA component, an increase of the high molecular weight component, and a loss of activity [Kubilus 1978]
Crystal structure in Homo sapiens: enzyme complexed with TPI [Akiyama 2004]; structure of HTP bound to the small molecule inhibitor 5-chloro-6-[1-(2-iminopyrrolidinyl)methyl]uracil hydrochloride, glutathione S-transferase fused to thymidine phosphorylase residues 12482 (based on Swissprot accession number P19971) via a thrombin-cleavable linker, crystallizationd at 15°C using the hanging-drop vapor method [Norman 2004]; structure of enzyme from crystals grown in the presence of thymidine [El Omari 2006]; purified recombinant thymidine phosphorylase, free and in complex with 5-iodouracil, X-ray diffraction structure determination and analysis at 3.0 A and 2.5 A resolutions, respectively [Mitsiki 2009]; X-ray diffraction structure determination and analysis of the free enzyme at 3.5 A resolution, and of the in complex with the small and potent inhibitor 5-chloro-6-[1-(2-iminopyrrolidinyl)methyl] uracil at 2.1 A resolution [Bronckaers 2009b]; analysis of crystal structure of recombinant human TP in complex with 5-iodouracil (5IUR) at 3.0 A and 2.5 A resolutions, respectively [Bera 2016]
Cloning in Homo sapiens: transfected into colon cancer cell line Colo320 [de Bruin 2003]; expressed in Escherichia coli [Finnis 1993, Tanikawa 2007]; recombinant enzyme lacks 10 amino acids at amino-terminus [Sumizawa 1993]; expression in KB cells [Jeung 2006]; expressed in Colo-320TP1 and C26A cells [Temmink 2007]; expressed in Jurkat cells [Ikeda 2008]; expressed in V79 Chinese hamster cells [Pomeisl 2008a]; expressed in Chinese hamster V-79 cells [Nencka 2007]; expressed in V-79 hamster cells [Pomeisl 2008b]; expressed in CHO cells [Panova 2008a]; expression of wild-type and mutan enzymes in Escherichia coli strain BL21(DE3) [Mitsiki 2009]; expression of the calmodulin binding protein-tagged enzyme in Escherichia coli strain BL21(DE3) cells transformed with the pCal-n-EK/TP and pGroESL vectors [Birck 2009]; expression in rat vascular smooth muscle cell [Yue 2012]; expressed in Escherichia coli Rosetta (DE3) cells [Deves 2014]

References:
[Zimmerman 1964a] Zimmerman, M.; Seidenberg, J. Deoxyribosyl transfer. I. Thymidine phosphorylase and nucleoside deoxyribosyltransferase in normal and malignant tissues (1964), J. Biol. Chem., 239, 2618-2621.
[Zimmerman 1964b] Zimmerman, M. Deoxyribosyl transfer. II. Nucleoside:pyrimidine deoxyribosyltransferase activity of three partially purified thymidine phosphorylases (1964), J. Biol. Chem., 239, 2622-2627.
[Desgranges 1981] Desgranges, C.; Razaka, G.; Rabaud, M.; Bricaud, H. Catabolism of thymidine in human blood platelets: purification and properties of thymidine phosphorylase (1981), Biochim. Biophys. Acta, 654, 211-218.
[Kubilus 1978] Kubilus, J.; Lee, L.D.; Baden, H.P. Purification of thymidine phosphorylase from human amniochorion (1978), Biochim. Biophys. Acta, 527, 221-228.
[de Bruin 2003] de Bruin, M.; Smid, K.; Laan, A.C.; Noordhuis, P.; Fukushima, M.; Hoekman, K.; Pinedo, H.M.; Peters, G.J. Rapid disappearance of deoxyribose-1-phosphate in platelet derived endothelial cell growth factor/thymidine phosphorylase overexpressing cells (2003), Biochem. Biophys. Res. Commun., 301, 675-679.
[Finnis 1993] Finnis, C.; Dodsworth, N.; Pollitt, C.E.; Carr, G.; Sleep, D. Thymidine phosphorylase activity of platelet-derived endothelial cell growth factor is responsible for endothelial cell mitogenicity (1993), Eur. J. Biochem., 212, 201-210.
[Miyadera 1995a] Miyadera, K.; Dohmae, N.; Takio, K.; Sumizawa, T.; Haraguchi, M.; Furukawa, T.; Yamada, Y.; Akiyama, S. Structural characterization of thymidine phosphorylase purified from human placenta (1995), Biochem. Biophys. Res. Commun., 212, 1040-1045.
[Miyadera 1995b] Miyadera, K.; Sumizawa, T.; Haraguchi, M.; Yoshida, H.; Konstanty, W.; Yamada, Y.; Akiyama, S. Role of thymidine phosphorylase activity in the angiogenic effect of platelet derived endothelial cell growth factor/thymidine phosphorylase (1995), Cancer Res., 55, 1687-1690.
[Sumizawa 1993] Sumizawa, T.; Furukawa, T.; Haraguchi, M.; Yoshimura, A.; Takeyasu, A.; Ishizawa, M.; Yamada, Y.; Akiyama, S. Thymidine phosphorylase activity associated with platelet-derived endothelial cell growth factor (1993), J. Biochem., 114, 9-14.
[Klein 2001] Klein, R.S.; Lenzi, M.; Lim, T.H.; Hotchkiss, K.A.; Wilson, P.; Schwartz, E.L. Novel 6-substituted uracil analogs as inhibitors of the angiogenic actions of thymidine phosphorylase (2001), Biochem. Pharmacol., 62, 1257-1263.
[Focher 2001] Focher, F.; Spadari, S. Thymidine phosphorylase: a two-face janus in anticancer chemotherapy (2001), Curr. Cancer Drug Targets, 1, 141-153.
[Yang 2002] Yang, Q.; Yoshimura, G.; Mori, I.; Sakurai, T.; Kakudo, K. Thymidine phosphorylase and breast carcinoma (2002), Anticancer Res., 22, 2355-2360.
[Akiyama 2004] Akiyama, S.; Furukawa, T.; Sumizawa, T.; Takebayashi, Y.; Nakajima, Y.; Shimaoka, S.; Haraguchi, M. The role of thymidine phosphorylase, an angiogenic enzyme, in tumor progression (2004), Cancer Sci., 95, 851-857.
[Norman 2004] Norman, R.A.; Barry, S.T.; Bate, M.; Breed, J.; Colls, J.G.; Ernill, R.J.; Luke, R.W.; Minshull, C.A.; McAlister, M.S.; McCall, E.J.; McMiken, H.H.; Paterson, D.S.; Timms, D.; Tucker, J.A.; Pauptit, R.A. Crystal structure of human thymidine phosphorylase in complex with a small molecule inhibitor (2004), Structure, 12, 75-84.
[El Omari 2006] El Omari, K.; Bronckaers, A.; Liekens, S.; Perez-Perez, M.J.; Balzarini, J.; Stammers, D.K. Structural basis for non-competitive product inhibition in human thymidine phosphorylase: implications for drug design (2006), Biochem. J., 399, 199-204.
[Jeung 2006] Jeung, H.C.; Che, X.F.; Haraguchi, M.; Zhao, H.Y.; Furukawa, T.; Gotanda, T.; Zheng, C.L.; Tsuneyoshi, K.; Sumizawa, T.; Roh, J.K.; Akiyama, S. Protection against DNA damage-induced apoptosis by the angiogenic factor thymidine phosphorylase (2006), FEBS Lett., 580, 1294-1302.
[Temmink 2007] Temmink, O.H.; de Bruin, M.; Turksma, A.W.; Cricca, S.; Laan, A.C.; Peters, G.J. Activity and substrate specificity of pyrimidine phosphorylases and their role in fluoropyrimidine sensitivity in colon cancer cell lines (2007), Int. J. Biochem. Cell Biol., 39, 565-575.
[Ijuin 2007] Ijuin, T.; Nibu, K.; Doi, K.; Inoue, H.; Saitoh, M.; Ohtsuki, N.; Makino, K.; Amatsu, M. Thymidine phosphorylase mRNA level predicts survival of patients with advanced oropharyngeal cancer (2007), Acta Otolaryngol., 127, 305-311.
[Puglisi 2008] Puglisi, F.; Cardellino, G.G.; Crivellari, D.; Di Loreto, C.; Magri, M.D.; Minisini, A.M.; Mansutti, M.; Andreetta, C.; Russo, S.; Lombardi, D.; Perin, T.; Damante, G.; Veronesi, A. Thymidine phosphorylase expression is associated with time to progression in patients receiving low-dose, docetaxel-modulated capecitabine for metastatic breast cancer (2008), Ann. Oncol., 19, 1541-1546.
[Andreetta 2008] Andreetta, C.; Puppin, C.; Minisini, A.; Valent, F.; Pegolo, E.; Damante, G.; Di Loreto, C.; Pizzolitto, S.; Pandolfi, M.; Fasola, G.; Piga, A.; Puglisi, F. Thymidine phosphorylase expression and benefit from capecitabine in patients with advanced breast cancer (2008), Ann. Oncol., 20, 265-271.
[Puglisi 2007] Puglisi, F.; Andreetta, C.; Valent, F.; Minisini, A.M.; Rijavec, E.; Russo, S.; Mansutti, M.; Cardellino, G.; Pizzolitto, S.; Di Loreto, C. Anthracyclines and taxanes induce the upregulation of thymidine phosphorylase in breast cancer cells (2007), Anticancer Drugs, 18, 883-888.
[Koizumi 2008] Koizumi, W.; Okayasu, I.; Hyodo, I.; Sakamoto, J.; Kojima, H.; Kojima, H. Prediction of the effect of capecitabine in gastric cancer by immunohistochemical staining of thymidine phosphorylase and dihydropyrimidine dehydrogenase (2008), Anticancer Drugs, 19, 819-824.
[Ogata 2007] Ogata, Y.; Sasatomi, T.; Mori, S.; Matono, K.; Ishibashi, N.; Akagi, Y.; Fukushima, T.; Murakami, H.; Ushijima, M.; Shirouzu, K. Significance of thymidine phosphorylase in metronomic chemotherapy using CPT-11 and doxifluridine for advanced colorectal carcinoma (2007), Anticancer Res., 27, 2605-2611.
[Sakurai 2008] Sakurai, Y.; Yoshida, I.; Kamoshida, S.; Inaba, K.; Isogaki, J.; Komori, Y.; Uyama, I.; Tsutsumi, Y. Changes of gene expression of thymidine phosphorylase, thymidylate synthase, dihydropyrimidine dehydrogenase after the administration of 5-deoxy-5-fluorouridine, paclitaxel and its combination in human gastric cancer xenografts (2008), Anticancer Res., 28, 1593-1602.
[Ikeda 2008] Ikeda, R.; Tajitsu, Y.; Iwashita, K.; Che, X.F.; Yoshida, K.; Ushiyama, M.; Furukawa, T.; Komatsu, M.; Yamaguchi, T.; Shibayama, Y.; Yamamoto, M.; Zhao, H.Y.; Arima, J.; Takeda, Y.; Akiyama, S.; Yamada, K. Thymidine phosphorylase inhibits the expression of proapoptotic protein BNIP3 (2008), Biochem. Biophys. Res. Commun., 370, 220-224.
[Liekens 2007] Liekens, S.; Bronckaers, A.; Perez-Perez, M.J.; Balzarini, J. Targeting platelet-derived endothelial cell growth factor/thymidine phosphorylase for cancer therapy (2007), Biochem. Pharmacol., 74, 1555-1567.
[Pomeisl 2008a] Pomeisl, K.; Holy, A.; Votruba, I.; Pohl, R. Syntheses of N3-substituted thymine acyclic nucleoside phosphonates and a comparison of their inhibitory effect towards thymidine phosphorylase (2008), Bioorg. Med. Chem. Lett., 18, 1364-1367.
[Bartsch 2007] Bartsch, R.; Steger, G.G.; Forstner, B.; Wenzel, C.; Pluschnig, U.; Rizovski, B.; Altorjai, G.; Zielinski, C.C.; Mader, R.M. Expression of thymidine phosphorylase in peripheral blood cells of breast cancer patients is not increased by paclitaxel (2007), BMC Clin. Pharmacol., 7, 7-7.
[Graham-Cole 2007] Graham-Cole, C.L.; Thomas, H.D.; Taylor, G.A.; Newell, D.R.; Melton, R.G.; Hesp, R.; Boddy, A.V. An evaluation of thymidine phosphorylase as a means of preventing thymidine rescue from the thymidylate synthase inhibitor raltitrexed (2007), Cancer Chemother. Pharmacol., 59, 197-206.
[Guarcello 2008] Guarcello, V.; Blanquicett, C.; Naguib, F.N.; El Kouni, M.H. Suppression of thymidine phosphorylase expression by promoter methylation in human cancer cells lacking enzyme activity (2008), Cancer Chemother. Pharmacol., 62, 85-96.
[Saif 2007a] Saif, M.W.; Black, G.; Roy, S.; Bell, D.; Russo, S.; Eloubeidi, M.A.; Steg, A.; Johnson, M.R.; Zelterman, D.; Diasio, R.B. Phase II study of capecitabine with concomitant radiotherapy for patients with locally advanced pancreatic cancer: up-regulation of thymidine phosphorylase (2007), Cancer J., 13, 247-256.
[Layman 2007] Layman, R.M.; Thomas, D.G.; Griffith, K.A.; Smerage, J.B.; Helvie, M.A.; Roubidoux, M.A.; Diehl, K.M.; Newman, L.A.; Sabel, M.S.; Hayman, J.A.; Pierce, L.J.; Hayes, D.F.; Schott, A.F. Neoadjuvant docetaxel and capecitabine and the use of thymidine phosphorylase as a predictive biomarker in breast cancer (2007), Clin. Cancer Res., 13, 4092-4097.
[Chen 2008] Chen, L.C.; Hsueh, C.; Tsang, N.M.; Liang, Y.; Chang, K.P.; Hao, S.P.; Yu, J.S.; Chang, Y.S. Heterogeneous ribonucleoprotein K and thymidine phosphorylase are independent prognostic and therapeutic markers for nasopharyngeal carcinoma (2008), Clin. Cancer Res., 14, 3807-3813.
[Stoebner 2008] Stoebner, P.E.; Le Gallic, L.; Berthe, M.L.; Boulle, N.; Lallemant, B.; Marque, M.; Gaspard, C.; Delfour, C.; Lavabre-Bertrand, T.; Martinez, J.; Meunier, L. Decreased expression of thymidine phosphorylase/platelet-derived endothelial cell growth factor in basal cell carcinomas (2008), Exp. Dermatol., 17, 908-915.
[Jinfeng 2007] Jinfeng, M.; Kimura, W.; Sakurai, F.; Moriya, T.; Mizutani, M.; Hirai, I. Prognostic role of angiogenesis and its correlations with thymidine phosphorylase and p53 expression in ductal adenocarcinoma of the pancreas (2007), Hepatogastroenterology, 54, 1635-1640.
[Hayashi 2008] Hayashi, T.; Kawahara, H.; Kobayashi, S.; Kashiwagi, H.; Hirai, K.; Yanaga, K. Importance of thymidine phosphorylase, dihydropyrimidine dehydrogenase and thymidylate synthase expression at the invasive front of T3 rectal cancer as prognostic factors (2008), Hepatogastroenterology, 55, 403-406.
[Haraguchi 2008] Haraguchi, M.; Komuta, K.; Ueda, T.; Akashi, A.; Minami, S.; Furui, J.; Kanematsu, T. Prognostic significance of the serum thymidine phosphorylase levels in venous blood drainage specimens in patients with colorectal cancer (2008), Hepatogastroenterology, 55, 418-421.
[Kobayashi 2007] Kobayashi, Y.; Wada, Y.; Ohara, T.; Okuda, Y.; Suzuki, N.; Hasegawa, K.; Kiguchi, K.; Ishizuka, B. Enzymatic activities of uridine and thymidine phosphorylase in normal and cancerous uterine cervical tissues (2007), Hum. Cell, 20, 107-110.
[Ranieri 2007] Ranieri, G.; Grammatica, L.; Patruno, R.; Zito, A.F.; Valerio, P.; Iacobellis, S.; Gadaleta, C.; Gasparini, G.; Ribatti, D. A possible role of thymidine phosphorylase expression and 5-fluorouracil increased sensitivity in oropharyngeal cancer patients (2007), J. Cell. Mol. Med., 11, 362-368.
[Jang 2007] Jang, J.S.; Lee, W.S.; Lee, J.S.; Kim, H.W.; Ko, G.H.; Ha, W.S. The expression of thymidine phosphorylase in cancer-infiltrating inflammatory cells in stomach cancer (2007), J. Korean Med. Sci., 22, S109-S114.
[Nencka 2007] Nencka, R.; Votruba, I.; Hrebabecky, H.; Jansa, P.; Tloustova, E.; Horska, K.; Masojidkova, M.; Holy, A. Discovery of 5-substituted-6-chlorouracils as efficient inhibitors of human thymidine phosphorylase (2007), J. Med. Chem., 50, 6016-6023.
[Honda 2008] Honda, J.; Sasa, M.; Moriya, T.; Bando, Y.; Hirose, T.; Takahashi, M.; Nagao, T.; Tangoku, A. Thymidine phosphorylase and dihydropyrimidine dehydrogenase are predictive factors of therapeutic efficacy of capecitabine monotherapy for breast cancer-preliminary results (2008), J. Med. Invest., 55, 54-60.
[Kocakova 2007] Kocakova, I.; Svoboda, M.; Kubosova, K.; Chrenko, V.; Roubalova, E.; Krejci, E.; Sefr, R.; Slampa, P.; Frgala, T.; Zaloudik, J. Preoperative radiotherapy and concomitant capecitabine treatment induce thymidylate synthase and thymidine phosphorylase mRNAs in rectal carcinoma (2007), Neoplasma, 54, 447-453.
[Mazurek 2008] Mazurek, A.; Kuc, P.; Mazurek-Wadolkowska, E.; Laudanski, T. A role of thymidine phosphorylase and P53 tissue protein expression in biology of endometrial cancer (2008), Neoplasma, 55, 261-265.
[Grierson 2007] Grierson, J.R.; Brockenbrough, J.S.; Rasey, J.S.; Wiens, L.W.; Schwartz, J.L.; Jordan, R.; Vesselle, H. Evaluation of 5-deoxy-5-[F-18]fluorothymidine as a tracer of intracellular thymidine phosphorylase activity (2007), Nucl. Med. Biol., 34, 471-478.
[Pomeisl 2008b] Pomeisl, K.; Holy, A.; Votruba, I. Pyrimidine acyclic nucleoside phosphonates and phosphorylated analogs. Part 2. Syntheses and investigation of their inhibitory effects towards human thymidine phosphorylase (2008), Nucleic Acids Symp. Ser., 52, 657-658.
[Panova 2008a] Panova, N.; Kosiova, I.; Petrova, M.; Vanek, V.; Liboska, R.; Kovackova, S.; Kocalka, P.; Kralikova, S.; Tocik, Z.; Pav, O.; Paces, O.; Rejman, D.; Rosenberg, I. Nucleoside phosphonic acids in thymidine phosphorylase inhibition: structure-activity relationship (2008), Nucleic Acids Symp. Ser., 52, 665-666.
[Pomeisl 2007] Pomeisl, K.; Votruba, I.; Holy, A.; Pohl, R. Syntheses of pyrimidine acyclic nucleoside phosphonates as potent inhibitors of thymidine phosphorylase (PD-ECGF) from SD-lymphoma (2007), Nucleosides Nucleotides Nucleic Acids, 26, 1025-1028.
[Han 2007] Han, H.S.; Hwang, T.S. Angiogenesis in gastric cancer: importance of the thymidine phosphorylase expression of cancer cells as an angiogenic factor (2007), Oncol. Rep., 17, 61-65.
[Tanikawa 2007] Tanikawa, T.; Waguri-Nagaya, Y.; Kusabe, T.; Aoyama, M.; Asai, K.; Otsuka, T. Gliostatin/thymidine phosphorylase-regulated vascular endothelial growth-factor production in human fibroblast-like synoviocytes (2007), Rheumatol. Int., 27, 553-559.
[Hua 2007] Hua, D.; Huang, Z.H.; Mao, Y.; Deng, J.Z. Thymidylate synthase and thymidine phosphorylase gene expression as predictive parameters for the efficacy of 5-fluorouracil-based adjuvant chemotherapy for gastric cancer (2007), World J. Gastroenterol., 13, 5030-5034.
[Fujimoto 2007] Fujimoto, K.; Matsumura, Y.; Tani, Y.; Ozono, S.; Hirao, Y.; Okajima, E. Tissue levels of pyrimidine nucleoside phosphorylase activity in human and rodent bladder cancer and normal bladder tissue (2007), Int. J. Urol., 14, 754-759.
[Loo 2009] Loo, W.T.; Chow, L.W.; Suzuki, T.; Ono, K.; Ishida, T.; Hirakawa, H.; Ohuchi, N.; Sasano, H. Expression of thymidine phosphorylase and dihydropyrimidine dehydrogenase in human breast carcinoma cells and tissues (2009), Anticancer Res., 29, 2525-2530.
[Mitsiki 2009] Mitsiki, E.; Papageorgiou, A.C.; Iyer, S.; Thiyagarajan, N.; Prior, S.H.; Sleep, D.; Finnis, C.; Acharya, K.R. Structures of native human thymidine phosphorylase and in complex with 5-iodouracil (2009), Biochem. Biophys. Res. Commun., 386, 666-670.
[Bronckaers 2009a] Bronckaers, A.; Aguado, L.; Negri, A.; Camarasa, M.J.; Balzarini, J.; Perez-Perez, M.J.; Gago, F.; Liekens, S. Identification of aspartic acid-203 in human thymidine phosphorylase as an important residue for both catalysis and non-competitive inhibition by the small molecule crystallization chaperone 5'-O-tritylinosine (KIN59) (2009), Biochem. Pharmacol., 78, 231-240.
[Pula 2009] Pula, G.; Mayr, U.; Evans, C.; Prokopi, M.; Vara, D.S.; Yin, X.; Astroulakis, Z.; Xiao, Q.; Hill, J.; Xu, Q.; Mayr, M. Proteomics identifies thymidine phosphorylase as a key regulator of the angiogenic potential of colony-forming units and endothelial progenitor cell cultures (2009), Circ. Res., 104, 32-40.
[Birck 2009] Birck, M.; Clinch, K.; Gainsford, G.; Schramm, V.; Tyler, P. Syntheses of 5-chlorouracils/thymines with 1-[phosphono(methyl/difluoromethyl)]-1,2-unsaturated-moiety-substituted methyl groups at N(1) and human thymidine phosphorylase inhibitory activity (2009), Helv. Chim. Acta, 92, 823-838.
[Miszczak-Zaborska 2008] Miszczak-Zaborska, E.; Kubiak, R.; Bienkiewicz, A.; Bartkowiak, J. The cytosol activity of thymidine phosphorylase in endometrial cancer (2008), J. Exp. Clin. Cancer Res., 27, 64.
[Brockenbrough 2009] Brockenbrough, J.S.; Morihara, J.K.; Hawes, S.E.; Stern, J.E.; Rasey, J.S.; Wiens, L.W.; Feng, Q.; Vesselle, H. Thymidine kinase 1 and thymidine phosphorylase expression in non-small-cell lung carcinoma in relation to angiogenesis and proliferation (2009), J. Histochem. Cytochem., 57, 1087-1097.
[Bakker 2010] Bakker, J.A.; Schlesser, P.; Smeets, H.J.; Francois, B.; Bierau, J. Biochemical abnormalities in a patient with thymidine phosphorylase deficiency with fatal outcome (2010), J. Inherit. Metab. Dis., 33, S139-143.
[Bronckaers 2009b] Bronckaers, A.; Gago, F.; Balzarini, J.; Liekens, S. The dual role of thymidine phosphorylase in cancer development and chemotherapy (2009), Med. Res. Rev., 29, 903-953.
[Chen 2009] Chen, L.C.; Liu, H.P.; Li, H.P.; Hsueh, C.; Yu, J.S.; Liang, C.L.; Chang, Y.S. Thymidine phosphorylase mRNA stability and protein levels are increased through ERK-mediated cytoplasmic accumulation of hnRNP K in nasopharyngeal carcinoma cells (2009), Oncogene, 28, 1904-1915.
[Yue 2012] Yue, H.; Tanaka, K.; Furukawa, T.; Karnik, S.S.; Li, W. Thymidine phosphorylase inhibits vascular smooth muscle cell proliferation via upregulation of STAT3 (2012), Biochim. Biophys. Acta, 1823, 1316-1323.
[Marak 2011] Marak, D.; Otmar, M.; Votruba, I.; Dracinsky, M.; Krecmerova, M. 8-Aza-7,9-dideazaxanthine acyclic nucleoside phosphonate inhibitors of thymidine phosphorylase (2011), Bioorg. Med. Chem. Lett., 21, 652-654.
[Thanasai 2010] Thanasai, J.; Limpaiboon, T.; Jearanaikoon, P.; Sripa, B.; Pairojkul, C.; Tantimavanich, S.; Miwa, M. Effects of thymidine phosphorylase on tumor aggressiveness and 5-fluorouracil sensitivity in cholangiocarcinoma (2010), World J. Gastroenterol., 16, 1631-1638.
[Ko 2014] Ko, J.C.; Chiu, H.C.; Syu, J.J.; Jian, Y.J.; Chen, C.Y.; Jian, Y.T.; Huang, Y.J.; Wo, T.Y.; Lin, Y.W. Tamoxifen enhances erlotinib-induced cytotoxicity through down-regulating AKT-mediated thymidine phosphorylase expression in human non-small-cell lung cancer cells (2014), Biochem. Pharmacol., 88, 119-127.
[Bera 2013] Bera, H.; Dolzhenko, A.V.; Sun, L.; Dutta Gupta, S.; Chui, W.K. Synthesis and in vitro evaluation of 1,2,4-triazolo[1,5-a][1,3,5]triazine derivatives as thymidine phosphorylase inhibitors (2013), Chem. Biol. Drug Des., 82, 351-360.
[Deves 2014] Deves, C.; Rostirolla, D.C.; Martinelli, L.K.; Bizarro, C.V.; Santos, D.S.; Basso, L.A. The kinetic mechanism of human thymidine phosphorylase - a molecular target for cancer drug development (2014), Mol. Biosyst., 10, 592-604.
[Bajaj 2018] Bajaj, S.; Roy, P.P.; Singh, J. Synthesis, thymidine phosphorylase inhibitory and computational study of novel 1,3,4-oxadiazole-2-thione derivatives as potential anticancer agents (2018), Comput. Biol. Chem., 76, 151-160 .
[Bera 2016] Bera, H.; Chigurupati, S. Recent discovery of non-nucleobase thymidine phosphorylase inhibitors targeting cancer (2016), Eur. J. Med. Chem., 124, 992-1003 .
[Zhao 2018] Zhao, S.; Li, K.; Jin, Y.; Lin, J. Synthesis and biological evaluation of novel 1-(aryl-aldehyde-oxime)uracil derivatives as a new class of thymidine phosphorylase inhibitors (2018), Eur. J. Med. Chem., 144, 41-51 .
[Oh 2019] Oh, T.; El Kouni, M.H. Kinetics mechanism and regulation of native human hepatic thymidine phosphorylase (2019), Int. J. Biochem. Cell Biol., 110, 122-129 .
[de Moura Sperotto 2019] de Moura Sperotto, N.D.; Deves Roth, C.; Rodrigues-Junior, V.S.; Ev Neves, C.; Reisdorfer Paula, F.; da Silva Dadda, A.; Bergo, P.; Freitas de Freitas, T.; Souza Macchi, F.; Moura, S.; Duarte de Souza, A.P.; Campos, M.M.; Valim Bizarro, C.; Santos, D.S.; Basso, L.A.; Machado, P. Design of novel inhibitors of human thymidine phosphorylase synthesis, enzyme inhibition, in vitro toxicity, and impact on human glioblastoma cancer (2019), J. Med. Chem., 62, 1231-1245 .
[Oh 2018] Oh, T.; El Kouni, M.H. Distinct substrate specificity and physicochemical characterization of native human hepatic thymidine phosphorylase (2018), PLoS ONE, 13, e0202826 .
[Zaman 2019b] Zaman, K.; Rahim, F.; Taha, M.; Wadood, A.; Shah, S.A.A.; Ahmed, Q.U.; Zakaria, Z.A. Synthesis of new isoquinoline-base-oxadiazole derivatives as potent inhibitors of thymidine phosphorylase and molecular docking study (2019), Sci. Rep., 9, 16015 .
[Bajaj 2021] Bajaj, S.; Kumar, M.S.; Tinwala, H.; Yc, M. Design, synthesis, modelling studies and biological evaluation of 1,3,4-oxadiazole derivatives as potent anticancer agents targeting thymidine phosphorylase enzyme (2021), Bioorg. Chem., 111, 104873.
[Li 2020] Li, S.; Yang, H.; Li, K.; Fan, G.; Deng, L.; Xu, C. Thymidine phosphorylase promotes angiogenesis and tumour growth in intrahepatic cholangiocarcinoma (2020), Cell Biochem. Funct., 38, 743-752.
[Li 2021] Li, W.; Yue, H. Thymidine phosphorylase is increased in COVID-19 patients in an acuity-dependent manner (2021), Front. Med., 8, 653773.